PLEKHG6 (pleckstrin homology domain containing, family G (with RhoGef domain) member 6)
Signalling relations curated in SPIKE. Organism: Homo sapiens.

Member of: GEFs (family)